ACO2 (Homo sapiens): relations recorded in HumanCyc
Pathway Commons derived these pairs by rule from the database's reactions. Any PMIDs belong to those reactions, and may not test the pair.

ACO2 catalyses a step that precedes the step catalysed by IDH1 [PMID 8087205, 9630632, 9866202, 15173171, 16489927]; IDH2 [PMID 11969, 1052766, 1946331, 8087205, 8187868, 9630632 and 13 more].